Lf intervention upregulates the neurotrophin-signaling pathway in postnatal piglets
Lactoferrin Promotes Early Neurodevelopment and Cognition in Postnatal Piglets by Upregulating the BDNF Signaling Pathway and Polysialylation. Yue Chen, et al. Mol Neurobiol. 2015;52(1):256-269. PMC4510916, Fig. 2

Lf intervention upregulates the neurotrophin-signaling pathway in postnatal piglets. The activated genes are denoted with a red star: p < 0.05~0.001. Genes increased by Lf intervention vs. the control group of piglets are summarized in Table . A number of functional studies have shown that this signaling cascade network can affect neural development, neuronal structure construction, and long-term potentiation, as described in the text. The Lf-induced increased in BDNF expression was confirmed by qPCR, as shown in Fig.

Candidate Homo sapiens genes, from OCR of the figure and alias matching: CRK, FRS2, MAPKAPK2, NGF, BDNF, BAD, GSK3B
